Organism: Bacillus subtilis 168
Source: DBTBS 4.1

Genes
Genes Synonyms Direction Genome position Function COG ID
yqfS nfo - 2593281..2594174 COG0648L
yqfU
- 2592003..2592884 COG1284S

Operon evidence: Northern blotting (2.3 kb transcript)
Reference: Urtiz-Estrada N, et al. (2003)
Comments: The gene yqfT is located between yqfS and yqfU, but is transcribed in the opposite direction.

Promoters

Binding factor Regulation Location Absolute position Binding seq.(cis-element) Experimental evidence
SigG Promoter -40:+5 2594225..2594269 AGCCTGGGTATAAAAAGAAAATGAGCTATGAGATGGAGAAAATCA Urtiz-Estrada N, et al. (2003): PE NB RT-PCR

Terminator

Terminator sequence Absolute position Position from stop codon Free energy [kcal/mol] Downstream of
GAAAATGGCTTGCTGGACAGACAGCTGCCATTTTCTTTTTCATAC
     >>>>>>>>>>      <<<<<<<<<
2591922..2591946
57..81
-15.7
yqfU

Regulated operon: yqfSU
